L-valine degradation in Mus musculus (Mouse)

Class: Amino-acid degradation

Member: Isobutyryl-CoA dehydrogenase, mitochondrial, gene Acad8, UniProt Q9D7B6, EC 1.3.8.5
  2-methylpropanoyl-CoA + oxidized [electron-transfer flavoprotein] + H(+) => 2-methylpropenoyl-CoA + reduced [electron-transfer flavoprotein] [RHEA:44180]
  (2S)-2-methylbutanoyl-CoA + oxidized [electron-transfer flavoprotein] + H(+) => (2E)-2-methylbut-2-enoyl-CoA + reduced [electron-transfer flavoprotein] [RHEA:48256]
  propanoyl-CoA + oxidized [electron-transfer flavoprotein] + H(+) => acryloyl-CoA + reduced [electron-transfer flavoprotein] [RHEA:31287]
  Cofactors: FAD
  Location: Mitochondrion
  Function: Isobutyryl-CoA dehydrogenase which catalyzes the conversion of 2-methylpropanoyl-CoA to (2E)-2-methylpropenoyl-CoA in the valine catabolic pathway. To a lesser extent, also able to catalyze the oxidation of (2S)-2-methylbutanoyl-CoA.
  Evidence for the pathway: by similarity
Member: 3-hydroxyisobutyrate dehydrogenase, mitochondrial, gene Hibadh, UniProt Q99L13, EC 1.1.1.31
  3-hydroxy-2-methylpropanoate + NAD(+) = 2-methyl-3-oxopropanoate + NADH + H(+) [RHEA:17681]
  Location: Mitochondrion
Member: 3-hydroxyisobutyryl-CoA hydrolase, mitochondrial, gene Hibch, UniProt Q8QZS1, EC 3.1.2.4
  3-hydroxy-2-methylpropanoyl-CoA + H2O = 3-hydroxy-2-methylpropanoate + CoA + H(+) [RHEA:20888]
  Location: Mitochondrion
  Function: Hydrolyzes 3-hydroxyisobutyryl-CoA (HIBYL-CoA), a saline catabolite. Has high activity toward isobutyryl-CoA. Could be an isobutyryl-CoA dehydrogenase that functions in valine catabolism. Also hydrolyzes 3-hydroxypropanoyl-CoA (By similarity).
